oryzalide A biosynthesis (MetaCyc pathway; reactions matched in BKMS-react)

- ent-isokaurene synthase (EC 4.2.3.103); ent-kaurene synthase (EC 4.2.3.19) [Arabidopsis thaliana GA2]: ent-copalyl diphosphate = ent-isokaurene + diphosphate
   note: natural substrates
   ids: MetaCyc RXN-12593; BRENDA BR49997
-  (EC 1.14.13): ent-isokaurene + dioxygen + NADPH + H+ = ent-isokauren-2alpha-ol + H2O + NADP+
   note: natural substrates
   ids: MetaCyc RXN-18940
- no enzyme assigned: ent-isokauren-2alpha-ol = oryzalide A
   note: natural substrates
   ids: MetaCyc RXN-15428
Gene names in square brackets are Swiss-Prot proteins with that EC number.